MNXR184210: reaction in the MetaNetX namespace

Reaction: diphosphate (MNXM11) + NADP(+) (MNXM5) + all-trans-lycopaoctaene (MNXM746759) = H(+) (MNXM1) + prephytoene diphosphate (MNXM731557) + NADPH (MNXM738702)
Mass and charge balanced.
Compounds:
- diphosphate (MNXM11; chebi:33019), HO7P2, charge -3, SMILES [H]OP(=O)([O-])OP(=O)([O-])[O-]
- NADP(+) (MNXM5; chebi:58349), C21H25N7O17P3, charge -3, SMILES NC(=O)C1=CC=C[N+]([C@@H]2O[C@H](COP(=O)([O-])OP(=O)([O-])OC[C@H]3O[C@@H](N4C=NC5=C4N=CN=C5N)[C@H](OP(=O)([O-])[O-])[C@@H]3O)[C@@H](O)[C@H]2O)=C1
- all-trans-lycopaoctaene (MNXM746759; chebi:142538), C40H66, charge 0, SMILES CC(C)=CCC/C(C)=C/CC/C(C)=C/CC/C(C)=C/CC/C=C(\C)CC/C=C(\C)CC/C=C(\C)CCC=C(C)C
- H(+) (MNXM1; mnx:PROTON), H, charge 1, SMILES [H+]
- prephytoene diphosphate (MNXM731557; metacycM:CPD-464), C40H65O7P2, charge -3, SMILES CC(C)=CCC/C(C)=C/CC/C(C)=C/CC/C(C)=C/[C@H]1[C@H](COP(=O)([O-])OP(=O)([O-])[O-])[C@]1(C)CC/C=C(\C)CC/C=C(\C)CCC=C(C)C
- NADPH (MNXM738702; chebi:57783), C21H26N7O17P3, charge -4, SMILES NC(=O)C1=CN([C@@H]2O[C@H](COP(=O)([O-])OP(=O)([O-])OC[C@H]3O[C@@H](N4C=NC5=C4N=CN=C5N)[C@H](OP(=O)([O-])[O-])[C@@H]3O)[C@@H](O)[C@H]2O)C=CC1

The same reaction in each source database:
- MetaCyc RXN-19159: prephytoene diphosphate + NADPH + H+ => lycopaoctaene + NADP+ + diphosphate
- ModelSEED rxn41715: NADPH + Prephytoene diphosphate = NADP + PPi + lycopaoctaene
